Particulate Matter (part 4 of 7)
Danio rerio, Comparative Toxicogenomics Database, MeSH D052638

- [Vehicle Emissions results in increased abundance of Particulate Matter] which results in decreased expression of HNRNPL2 protein (PMID 34057650)
- [Vehicle Emissions results in increased abundance of Particulate Matter] which results in increased expression of HPDB mRNA (PMID 34057650)
- [Vehicle Emissions results in increased abundance of Particulate Matter] which results in increased expression of HPGD mRNA (PMID 36371460)
- [Vehicle Emissions results in increased abundance of Particulate Matter] which results in increased expression of HSD17B12A mRNA (PMID 34057650)
- [Vehicle Emissions results in increased abundance of Particulate Matter] which results in increased expression of HSF2 mRNA (PMID 34057650)
- [Vehicle Emissions results in increased abundance of Particulate Matter] which results in decreased expression of HSF4 mRNA (PMID 34057650)
- [Vehicle Emissions results in increased abundance of Particulate Matter] which results in increased expression of HSP70L mRNA (PMID 34057650)
- [Vehicle Emissions results in increased abundance of Particulate Matter] which results in decreased expression of HSP90AA1.2 mRNA (PMID 36371460)
- [Vehicle Emissions results in increased abundance of Particulate Matter] which results in decreased expression of HSPA4L protein (PMID 34057650)
- [Vehicle Emissions results in increased abundance of Particulate Matter] which results in increased expression of HSPB11 mRNA (PMID 34057650)
- [Vehicle Emissions results in increased abundance of Particulate Matter] which results in increased expression of HSPB15 mRNA (PMID 34057650)
- [Vehicle Emissions results in increased abundance of Particulate Matter] which results in decreased expression of HTATSF1 protein (PMID 34057650)
- [Vehicle Emissions results in increased abundance of Particulate Matter] which affects the expression of ICN mRNA (PMID 36371460)
- [Vehicle Emissions results in increased abundance of Particulate Matter] which results in decreased expression of ICN2 protein (PMID 34057650)
- [Vehicle Emissions results in increased abundance of Particulate Matter] which results in decreased expression of IER2 mRNA (PMID 34057650)
- [Vehicle Emissions results in increased abundance of Particulate Matter] which results in increased expression of IFI30A mRNA (PMID 36371460)
- [Vehicle Emissions results in increased abundance of Particulate Matter] which results in increased expression of IFITM1 mRNA (PMID 34057650)
- [Vehicle Emissions results in increased abundance of Particulate Matter] which results in increased expression of IGFBP1A mRNA (PMID 36371460)
- [Vehicle Emissions results in increased abundance of Particulate Matter] which results in increased expression of IL13 mRNA (PMID 36371460)
- [Vehicle Emissions results in increased abundance of Particulate Matter] which results in increased expression of IL17A/F2 mRNA (PMID 36371460)
- [Vehicle Emissions results in increased abundance of Particulate Matter] which results in increased expression of IL20RA mRNA (PMID 34057650)
- [Vehicle Emissions results in increased abundance of Particulate Matter] which results in increased expression of IMP4 mRNA (PMID 34057650)
- [Vehicle Emissions results in increased abundance of Particulate Matter] which results in decreased expression of IMPA1 protein (PMID 34057650)
- [Vehicle Emissions results in increased abundance of Particulate Matter] which results in decreased expression of IMPA2 protein (PMID 34057650)
- [Vehicle Emissions results in increased abundance of Particulate Matter] which results in increased expression of IMPACT mRNA (PMID 34057650)
- [Vehicle Emissions results in increased abundance of Particulate Matter] which results in decreased expression of IMPDH1A protein (PMID 34057650)
- [Vehicle Emissions results in increased abundance of Particulate Matter] which results in decreased expression of INAA protein (PMID 34057650)
- [Vehicle Emissions results in increased abundance of Particulate Matter] which results in decreased expression of INIP protein (PMID 34057650)
- [Vehicle Emissions results in increased abundance of Particulate Matter] which results in decreased expression of INPP5KA protein (PMID 34057650)
- [Vehicle Emissions results in increased abundance of Particulate Matter] which results in decreased expression of INTS14 protein (PMID 34057650)
- [Vehicle Emissions results in increased abundance of Particulate Matter] which results in decreased expression of IRG1L mRNA (PMID 34057650)
- [Vehicle Emissions results in increased abundance of Particulate Matter] which results in decreased expression of ISLR2 protein (PMID 34057650)
- [Vehicle Emissions results in increased abundance of Particulate Matter] which results in decreased expression of ITIH3A mRNA (PMID 34057650)
- [Vehicle Emissions results in increased abundance of Particulate Matter] which results in decreased expression of ITPK1B protein (PMID 34057650)
- [Vehicle Emissions results in increased abundance of Particulate Matter] which results in decreased expression of IWS1 protein (PMID 34057650)
- [Vehicle Emissions results in increased abundance of Particulate Matter] which results in decreased expression of JDP2B mRNA (PMID 34057650)
- [Vehicle Emissions results in increased abundance of Particulate Matter] which results in decreased expression of JUNBB mRNA (PMID 34057650)
- [Vehicle Emissions results in increased abundance of Particulate Matter] which results in decreased expression of KANK4 protein (PMID 34057650)
- [Vehicle Emissions results in increased abundance of Particulate Matter] which results in increased expression of KCNF1A mRNA (PMID 34057650)
- [Air Pollutants results in increased abundance of Particulate Matter] which results in increased expression of KCNH2A mRNA (PMID 37418944)
- [Vehicle Emissions results in increased abundance of Particulate Matter] which results in decreased expression of KCNH2A mRNA (PMID 34057650)
- [Air Pollutants results in increased abundance of Particulate Matter] which results in increased expression of KCNH2B mRNA (PMID 37418944)
- [Air Pollutants results in increased abundance of Particulate Matter] which results in increased expression of KCNH6A mRNA (PMID 37418944)
- [Air Pollutants results in increased abundance of Particulate Matter] which results in increased expression of KCNH6B mRNA (PMID 37418944)
- [Vehicle Emissions results in increased abundance of Particulate Matter] which results in increased expression of KCNJ11L mRNA (PMID 34057650)
- [Vehicle Emissions results in increased abundance of Particulate Matter] which results in decreased expression of KCNK13B mRNA (PMID 34057650)
- [Air Pollutants results in increased abundance of Particulate Matter] which results in decreased expression of KCNQ1 mRNA (PMID 37418944)
- [Vehicle Emissions results in increased abundance of Particulate Matter] which results in increased expression of KEAP1A mRNA (PMID 34057650)
- [Vehicle Emissions results in increased abundance of Particulate Matter] which results in decreased expression of KHDC4 protein (PMID 34057650)
- [Vehicle Emissions results in increased abundance of Particulate Matter] which results in decreased expression of KHSRP protein (PMID 34057650)
- [Vehicle Emissions results in increased abundance of Particulate Matter] which results in decreased expression of KIF2C mRNA (PMID 34057650)
- [Vehicle Emissions results in increased abundance of Particulate Matter] which results in decreased expression of KLF11A mRNA (PMID 34057650)
- [Vehicle Emissions results in increased abundance of Particulate Matter] which results in decreased expression of KRT1-19D protein (PMID 34057650)
- [Vehicle Emissions results in increased abundance of Particulate Matter] which results in decreased expression of KRT1-19E protein (PMID 34057650)
- [Vehicle Emissions results in increased abundance of Particulate Matter] which results in increased expression of KRT1-19E mRNA (PMID 36371460)
- [Vehicle Emissions results in increased abundance of Particulate Matter] which results in decreased expression of KRT15 mRNA (PMID 34057650)
- [Vehicle Emissions results in increased abundance of Particulate Matter] which results in decreased expression of KRT15 protein (PMID 34057650)
- [Vehicle Emissions results in increased abundance of Particulate Matter] which results in decreased expression of KRT17 protein (PMID 34057650)
- [Vehicle Emissions results in increased abundance of Particulate Matter] which results in decreased expression of KRT4 protein (PMID 34057650)
- [Vehicle Emissions results in increased abundance of Particulate Matter] which results in increased expression of KRT5 mRNA (PMID 36371460)
- [Vehicle Emissions results in increased abundance of Particulate Matter] which results in decreased expression of KRT91 protein (PMID 34057650)
- [Vehicle Emissions results in increased abundance of Particulate Matter] which results in increased expression of KRT91 mRNA (PMID 36371460)
- [Vehicle Emissions results in increased abundance of Particulate Matter] which results in decreased expression of KRT94 protein (PMID 34057650)
- [Vehicle Emissions results in increased abundance of Particulate Matter] which results in increased expression of KRT95 mRNA (PMID 34057650)
- [Vehicle Emissions results in increased abundance of Particulate Matter] which results in increased expression of KRT97 mRNA (PMID 34057650)
- [Vehicle Emissions results in increased abundance of Particulate Matter] which results in increased expression of KRT98 mRNA (PMID 34057650)
- [Vehicle Emissions results in increased abundance of Particulate Matter] which results in increased expression of KRT99 mRNA (PMID 34057650)
- [Vehicle Emissions results in increased abundance of Particulate Matter] which results in decreased expression of KTN1 protein (PMID 34057650)
- [Vehicle Emissions results in increased abundance of Particulate Matter] which results in decreased expression of KYAT3.2 mRNA (PMID 34057650)
- [Vehicle Emissions results in increased abundance of Particulate Matter] which results in decreased expression of LEG1.1 mRNA (PMID 34057650)
- [Vehicle Emissions results in increased abundance of Particulate Matter] which results in decreased expression of LGALS1L1 protein (PMID 34057650)
- [Vehicle Emissions results in increased abundance of Particulate Matter] which results in increased expression of LGALS1L1 mRNA (PMID 34057650, 36371460)
- [Vehicle Emissions results in increased abundance of Particulate Matter] which results in decreased expression of LGALS2B mRNA (PMID 36371460)
- [Vehicle Emissions results in increased abundance of Particulate Matter] which results in decreased expression of LGALS2B protein (PMID 34057650)
- [Vehicle Emissions results in increased abundance of Particulate Matter] which results in increased expression of LGALS3B mRNA (PMID 34057650)
- [Vehicle Emissions results in increased abundance of Particulate Matter] which results in decreased expression of LGALS3BP.1 mRNA (PMID 34057650, 36371460)
- [Vehicle Emissions results in increased abundance of Particulate Matter] which results in decreased expression of LGALS3BP.1 protein (PMID 34057650)
- [Vehicle Emissions results in increased abundance of Particulate Matter] which results in decreased expression of LGI3 mRNA (PMID 34057650)
- [Vehicle Emissions results in increased abundance of Particulate Matter] which results in decreased expression of LGSN mRNA (PMID 34057650)
- [Vehicle Emissions results in increased abundance of Particulate Matter] which results in increased expression of LIPG mRNA (PMID 34057650)
- [Vehicle Emissions results in increased abundance of Particulate Matter] which results in decreased expression of LMNB1 protein (PMID 34057650)
- [Vehicle Emissions results in increased abundance of Particulate Matter] which results in increased expression of LONRF1 mRNA (PMID 34057650)
- [Vehicle Emissions results in increased abundance of Particulate Matter] which results in decreased expression of LRATB.2 mRNA (PMID 34057650)
- [Vehicle Emissions results in increased abundance of Particulate Matter] which results in decreased expression of LRRC1 protein (PMID 34057650)
- [Vehicle Emissions results in increased abundance of Particulate Matter] which results in increased expression of LYSMD4 mRNA (PMID 34057650)
- [Vehicle Emissions results in increased abundance of Particulate Matter] which results in decreased expression of LYZ mRNA (PMID 34057650)
- [Vehicle Emissions results in increased abundance of Particulate Matter] which results in increased expression of MALA.2 mRNA (PMID 34057650)
- [Air Pollutants results in increased abundance of Particulate Matter] which affects the expression of MAP2 mRNA (PMID 34678400)
- [Vehicle Emissions results in increased abundance of Particulate Matter] which results in increased expression of MAP7D3 protein (PMID 34057650)
- [Vehicle Emissions results in increased abundance of Particulate Matter] which results in decreased expression of MAPTA protein (PMID 34057650)
- [Vehicle Emissions results in increased abundance of Particulate Matter] which results in decreased expression of MAPTB protein (PMID 34057650)
- [Vehicle Emissions results in increased abundance of Particulate Matter] which results in decreased expression of MARK1 protein (PMID 34057650)
- [Vehicle Emissions results in increased abundance of Particulate Matter] which results in increased expression of MAT2AB mRNA (PMID 34057650)
- [Vehicle Emissions results in increased abundance of Particulate Matter] which results in decreased expression of MATN1 mRNA (PMID 34057650)
- [Vehicle Emissions results in increased abundance of Particulate Matter] which results in decreased expression of MATN1 protein (PMID 34057650)
- [Vehicle Emissions results in increased abundance of Particulate Matter] which results in decreased expression of MATN3A protein (PMID 34057650)
- [Vehicle Emissions results in increased abundance of Particulate Matter] which results in decreased expression of MB protein (PMID 34057650)
- [Air Pollutants results in increased abundance of Particulate Matter] which results in decreased expression of MBPA mRNA (PMID 34678400)
- [Vehicle Emissions results in increased abundance of Particulate Matter] which results in decreased expression of MBPA mRNA (PMID 36371460)
- [Vehicle Emissions results in increased abundance of Particulate Matter] which results in increased expression of MC1R mRNA (PMID 34057650)
- [Vehicle Emissions results in increased abundance of Particulate Matter] which results in increased expression of MCM7 protein (PMID 34057650)
- [Vehicle Emissions results in increased abundance of Particulate Matter] which results in increased expression of ME1 protein (PMID 34057650)
- [Vehicle Emissions results in increased abundance of Particulate Matter] which results in increased expression of MEOX2B mRNA (PMID 34057650)
- [Vehicle Emissions results in increased abundance of Particulate Matter] which results in increased expression of MGST1.2 mRNA (PMID 34057650)
- [Vehicle Emissions results in increased abundance of Particulate Matter] which results in increased expression of MGST3B mRNA (PMID 34057650)
- [Vehicle Emissions results in increased abundance of Particulate Matter] which results in increased expression of MIA protein (PMID 34057650)
- [Vehicle Emissions results in increased abundance of Particulate Matter] which results in decreased expression of MINDY2 protein (PMID 34057650)
- [Vehicle Emissions results in increased abundance of Particulate Matter] which results in decreased expression of MIPB mRNA (PMID 34057650)
- [Vehicle Emissions results in increased abundance of Particulate Matter] which results in increased expression of MMP13A mRNA (PMID 34057650)
- [Vehicle Emissions results in increased abundance of Particulate Matter] which results in increased expression of MMP9 mRNA (PMID 34057650)
- [Vehicle Emissions results in increased abundance of Particulate Matter] which results in decreased expression of MON1BB protein (PMID 34057650)
- [Vehicle Emissions results in increased abundance of Particulate Matter] which results in increased expression of MOXD1L mRNA (PMID 34057650)
- [Vehicle Emissions results in increased abundance of Particulate Matter] which results in decreased expression of MPX protein (PMID 34057650)
- [Vehicle Emissions results in increased abundance of Particulate Matter] which results in increased expression of MRPL34 mRNA (PMID 34057650)
- [Vehicle Emissions results in increased abundance of Particulate Matter] which results in decreased expression of MRPL53 protein (PMID 34057650)
- [Vehicle Emissions results in increased abundance of Particulate Matter] which results in increased expression of MRPS2 protein (PMID 34057650)
- [Vehicle Emissions results in increased abundance of Particulate Matter] which results in increased expression of MS4A17A.8 mRNA (PMID 34057650)
- [Vehicle Emissions results in increased abundance of Particulate Matter] which results in decreased expression of MSI1B protein (PMID 34057650)
- [Vehicle Emissions results in increased abundance of Particulate Matter] which results in decreased expression of MSI2B protein (PMID 34057650)
- [Vehicle Emissions results in increased abundance of Particulate Matter] which results in increased expression of MSMO1 mRNA (PMID 34057650)
- [Vehicle Emissions results in increased abundance of Particulate Matter] which results in increased expression of MSX2B mRNA (PMID 34057650)
- [Vehicle Emissions results in increased abundance of Particulate Matter] which results in increased expression of MT2 mRNA (PMID 34057650)
- [Vehicle Emissions results in increased abundance of Particulate Matter] which results in increased expression of MTHFD1L protein (PMID 34057650)
- [Vehicle Emissions results in increased abundance of Particulate Matter] which results in increased expression of MTMR1A protein (PMID 34057650)
- [Vehicle Emissions results in increased abundance of Particulate Matter] which results in decreased expression of MTPN protein (PMID 34057650)
- [Vehicle Emissions results in increased abundance of Particulate Matter] which results in decreased expression of MVDA protein (PMID 34057650)
- [Vehicle Emissions results in increased abundance of Particulate Matter] which results in increased expression of MYBPC2A mRNA (PMID 34057650)
- [Vehicle Emissions results in increased abundance of Particulate Matter] which results in decreased expression of MYDGF protein (PMID 34057650)
- [Vehicle Emissions results in increased abundance of Particulate Matter] which results in increased expression of MYF6 mRNA (PMID 34057650)
- [Vehicle Emissions results in increased abundance of Particulate Matter] which affects the expression of MYHZ1.1 mRNA (PMID 36371460)
- [Vehicle Emissions results in increased abundance of Particulate Matter] which results in decreased expression of MYL1 protein (PMID 34057650)
- [Vehicle Emissions results in increased abundance of Particulate Matter] which results in decreased expression of MYL10 mRNA (PMID 36371460)
- [Vehicle Emissions results in increased abundance of Particulate Matter] which results in decreased expression of MYL13 mRNA (PMID 36371460)
- [Vehicle Emissions results in increased abundance of Particulate Matter] which results in decreased expression of MYL13 protein (PMID 34057650)
- [Vehicle Emissions results in increased abundance of Particulate Matter] which results in decreased expression of MYL2A protein (PMID 34057650)
- [Vehicle Emissions results in increased abundance of Particulate Matter] which results in decreased expression of MYL2B protein (PMID 34057650)
- [Vehicle Emissions results in increased abundance of Particulate Matter] which results in increased expression of MYLIPB mRNA (PMID 34057650)
- [Vehicle Emissions results in increased abundance of Particulate Matter] which results in increased expression of MYLPFA mRNA (PMID 36371460)
- [Vehicle Emissions results in increased abundance of Particulate Matter] which results in decreased expression of MYO6A protein (PMID 34057650)
- [Vehicle Emissions results in increased abundance of Particulate Matter] which results in decreased expression of MYOZ2A protein (PMID 34057650)
- [Vehicle Emissions results in increased abundance of Particulate Matter] which results in increased expression of NAGA protein (PMID 34057650)
- [Vehicle Emissions results in increased abundance of Particulate Matter] which results in decreased expression of NANSB mRNA (PMID 34057650)
- [Vehicle Emissions results in increased abundance of Particulate Matter] which results in decreased expression of NAP1L4B protein (PMID 34057650)
- [Vehicle Emissions results in increased abundance of Particulate Matter] which results in decreased expression of NCALDB protein (PMID 34057650)
- [Vehicle Emissions results in increased abundance of Particulate Matter] which results in decreased expression of NCAM1B protein (PMID 34057650)
- [Vehicle Emissions results in increased abundance of Particulate Matter] which results in increased expression of NCEH1B.1 mRNA (PMID 34057650)
- [Vehicle Emissions results in increased abundance of Particulate Matter] which results in decreased expression of NCK1B protein (PMID 34057650)
- [Vehicle Emissions results in increased abundance of Particulate Matter] which results in decreased expression of NCL protein (PMID 34057650)
- [Vehicle Emissions results in increased abundance of Particulate Matter] which results in decreased expression of NDRG1B protein (PMID 34057650)
- [Vehicle Emissions results in increased abundance of Particulate Matter] which results in decreased expression of NDRG3A protein (PMID 34057650)
- [Vehicle Emissions results in increased abundance of Particulate Matter] which results in decreased expression of NDRG3B protein (PMID 34057650)
- [Vehicle Emissions results in increased abundance of Particulate Matter] which results in decreased expression of NDRG4 protein (PMID 34057650)
- [Vehicle Emissions results in increased abundance of Particulate Matter] which results in decreased expression of NDUFA10 protein (PMID 34057650)
- [Vehicle Emissions results in increased abundance of Particulate Matter] which results in decreased expression of NDUFS8A protein (PMID 34057650)
- [Vehicle Emissions results in increased abundance of Particulate Matter] which results in increased expression of NEB protein (PMID 34057650)
- [Vehicle Emissions results in increased abundance of Particulate Matter] which results in decreased expression of NECAB1 protein (PMID 34057650)
- [Vehicle Emissions results in increased abundance of Particulate Matter] which results in decreased expression of NECTIN1B protein (PMID 34057650)
- [Vehicle Emissions results in increased abundance of Particulate Matter] which results in decreased expression of NEFMA protein (PMID 34057650)
- [Vehicle Emissions results in increased abundance of Particulate Matter] which results in decreased expression of NEFMB protein (PMID 34057650)
- [Vehicle Emissions results in increased abundance of Particulate Matter] which results in increased expression of NEIL1 mRNA (PMID 34057650)
- [Vehicle Emissions results in increased abundance of Particulate Matter] which results in increased expression of NEU3.2 mRNA (PMID 34057650)
- [Vehicle Emissions results in increased abundance of Particulate Matter] which results in decreased expression of NEUROD1 mRNA (PMID 34057650)
- [Air Pollutants results in increased abundance of Particulate Matter] which results in decreased expression of NEUROG1 mRNA (PMID 34678400)
- Resveratrol inhibits the reaction [Particulate Matter results in increased expression of NFE2L2A mRNA] (PMID 32376357)
- [Vehicle Emissions results in increased abundance of Particulate Matter] which results in increased expression of NFE2L2A mRNA (PMID 34057650)
- Resveratrol inhibits the reaction [Particulate Matter results in increased expression of NFE2L2B mRNA] (PMID 32376357)
- [Vehicle Emissions results in increased abundance of Particulate Matter] which results in increased expression of NFE2L2B mRNA (PMID 34057650)
- [Vehicle Emissions results in increased abundance of Particulate Matter] which results in decreased expression of NFIL3-2 mRNA (PMID 34057650)
- [Vehicle Emissions results in increased abundance of Particulate Matter] which results in decreased expression of NFIL3-5 mRNA (PMID 34057650)
- [Air Pollutants results in increased abundance of Particulate Matter] which results in decreased expression of NFKBIAA mRNA (PMID 38590343)
- [Vehicle Emissions results in increased abundance of Particulate Matter] which results in decreased expression of NGS protein (PMID 34057650)
- [Vehicle Emissions results in increased abundance of Particulate Matter] which results in decreased expression of NID1A protein (PMID 34057650)
- [Vehicle Emissions results in increased abundance of Particulate Matter] which results in increased expression of NIFK mRNA (PMID 34057650)
- [Vehicle Emissions results in increased abundance of Particulate Matter] which results in decreased expression of NKIRAS2 protein (PMID 34057650)
- [Vehicle Emissions results in increased abundance of Particulate Matter] which results in decreased expression of NKL.1 mRNA (PMID 36371460)
- 2-methyl-2H-pyrazole-3-carboxylic acid (2-methyl-4-o-tolylazophenyl)amide inhibits the reaction [Particulate Matter analog results in decreased expression of NKX2.5 mRNA] (PMID 27216425)
- Chir 99021 inhibits the reaction [Particulate Matter analog results in decreased expression of NKX2.5 mRNA] (PMID 27216425)
- Resveratrol inhibits the reaction [Particulate Matter results in decreased expression of NKX2.5 mRNA] (PMID 32376357)
- [Vehicle Emissions results in increased abundance of Particulate Matter] which results in decreased expression of NLGN2B protein (PMID 34057650)
- [Vehicle Emissions results in increased abundance of Particulate Matter] which results in decreased expression of NLGN3B protein (PMID 34057650)
- [Vehicle Emissions results in increased abundance of Particulate Matter] which results in decreased expression of NME2A protein (PMID 34057650)
